Pathway: Sesquiterpene biosynthesis
Organism: Cochliobolus sativus (strain ND90Pr / ATCC 201652) (Common root rot and spot blotch fungus) (Bipolaris sorokiniana)

Class: Sesquiterpene biosynthesis

Member: Terpene synthase BipA, gene BipA, UniProt M2SPA3, EC 4.2.3.-
  Cofactors: Mg(2+)
  Function: Sesquiterpene cyclase; part of the minimal biosynthetic bip cluster that mediates the biosynthesis of bridged polycyclic sesquiterpenoids derived from sativene, isosativene, and longifolene (PubMed:38417166). The sesquiterpene cyclase BipA acts as a versatile cyclase that converts farnesyl diphosphate (FPP) into (-)-sativene as the dominant product and (-)-isosativene and (-)-longifolene as minor ones (PubMed:38417166). The cytochrome P450 monooxygenase BipB then hydroxylates different enantiomeric sesquiterpenes, such as (-)-longifolene and (+)-longifolene, at C-15 and C-14 (PubMed:38417166). The C-15- or both C-15- and C-14-hydroxylated products are further oxidized by unclustered oxidases, resulting in a structurally diverse array of sesquiterpenoids (PubMed:38417166). The BipB-catalyzed hydroxylation at C-15 serves as an initiator for the oxidation by the unclustered oxidases (PubMed:38417166).
  Evidence for the pathway: experimental (PMID:38417166)
Member: Cytochrome P450 monooxygenase BipB, gene BipB, UniProt M2TK17, EC 1.-.-.-
  Cofactors: heme
  Location: Membrane; Single-pass membrane protein
  Function: Cytochrome P450 monooxygenase; part of the minimal biosynthetic bip cluster that mediates the biosynthesis of bridged polycyclic sesquiterpenoids derived from sativene, isosativene, and longifolene (PubMed:38417166). The sesquiterpene cyclase BipA acts as a versatile cyclase that converts farnesyl diphosphate (FPP) into (-)-sativene as the dominant product and (-)-isosativene and (-)-longifolene as minor ones (PubMed:38417166). The cytochrome P450 monooxygenase BipB then hydroxylates different enantiomeric sesquiterpenes, such as (-)-longifolene and (+)-longifolene, at C-15 and C-14 (PubMed:38417166). The C-15- or both C-15- and C-14-hydroxylated products are further oxidized by unclustered oxidases, resulting in a structurally diverse array of sesquiterpenoids (PubMed:38417166). The BipB-catalyzed hydroxylation at C-15 serves as an initiator for the oxidation by the unclustered oxidases (PubMed:38417166).
  Evidence for the pathway: experimental (PMID:38417166)
